Relations of Homo sapiens CREB3 in PhosphoSitePlus, through Pathway Commons

CREB3 has its phosphorylation controlled by CSNK2A1 [PMID 31941600].